Sulfur carrier protein moaD adenylyltransferase (moeB, PA4663); also called MoaD protein adenylase, Molybdopterin-converting factor subunit 1 adenylase

Organism: Pseudomonas aeruginosa PAO1
General function: Involved in Mo-molybdopterin cofactor biosynthetic process
Specific function: Catalyzes the adenylation by ATP of the carboxyl group of the C-terminal glycine of sulfur carrier protein moaD

Reactions:
Adenosine triphosphate + Hydrogen ion + MoaD Protein with carboxylate => MoaD Protein with bound AMP + Pyrophosphate
Adenosine triphosphate + [molybdopterin-synthase sulfur-carrier protein]-Gly-Gly => Pyrophosphate + [molybdopterin-synthase sulfur-carrier protein]-Gly-Gly-AMP

Metabolites:
Adenosine triphosphate; Hydrogen ion; Pyrophosphate

Gene Ontology:
Function: binding; catalytic activity
Process: cellular metabolic process; coenzyme biosynthetic process; coenzyme metabolic process; cofactor metabolic process; metabolic process; Mo-molybdopterin cofactor biosynthetic process